A human signalling or metabolic network element (an asterisk marks a variant)

Definition
TAX -| TP53 => CDKN1A -| (CDK2+CCNE) -> RB1 // E2F

Steps
1) TAX (tax) inhibits TP53.
2) TP53 induces expression of CDKN1A.
3) CDKN1A inhibits (CDK2+CCNE) (CDK2+(CCNE1, CCNE2)).
4) (CDK2+CCNE) acts upstream of RB1.
5) RB1 has lost its interaction with E2F (E2F1, E2F2, E2F3).

Perturbants
* K21857 (TAX)  tax; HTLV protein Tax-1

Genes
* TP53; tumor protein p53 (GeneID 7157)
* CDKN1A; cyclin dependent kinase inhibitor 1A (GeneID 1026)
* CDK2; cyclin dependent kinase 2 (GeneID 1017)
* CCNE1; cyclin E1 (GeneID 898)
* CCNE2; cyclin E2 (GeneID 9134)
* RB1; RB transcriptional corepressor 1 (GeneID 5925)
* E2F1; E2F transcription factor 1 (GeneID 1869)
* E2F2; E2F transcription factor 2 (GeneID 1870)
* E2F3; E2F transcription factor 3 (GeneID 1871)

This network is HTLV-1 Tax to p21-cell cycle G1/S.
KEGG network element N00497, Homo sapiens
Type: Pathogen

Network maps
* Human T-cell leukemia virus 1 (HTLV-1) (nt06160)

Pathways
* Human T-cell leukemia virus 1 infection (hsa05166)

Diseases
* Adult T-cell leukemia (H00009)

References
* Grassmann R et al. Molecular mechanisms of cellular transformation by HTLV-1 Tax. Oncogene 24:5976-85 (2005) doi:10.1038/sj.onc.1208978
* Hasui K et al. Development of ultra-super sensitive immunohistochemistry and its application to the etiological study of adult T-cell leukemia/lymphoma. Acta Histochem Cytochem 45:83-106 (2012) doi:10.1267/ahc.11034
